MNXR134096: beta-lactamase

Reaction: 6-aminopenicillanate (MNXM2495) + H2O (WATER) = Substituted beta-amino acid (MNXM740674)
Not balanced or not checked.
Compounds:
- 6-aminopenicillanate (MNXM2495; chebi:57869), C8H12N2O3S, charge 0, SMILES CC1(C)S[C@@H]2[C@H]([NH3+])C(=O)N2[C@H]1C(=O)[O-]
- H2O (WATER; mnx:WATER), H2O, charge 0, SMILES [H]O[H]
- Substituted beta-amino acid (MNXM740674; sabiorkM:6865)
EC numbers: 3.5.2.6 (beta-lactamase)

The same reaction in each source database:
- SABIO-RK 9896: H2O + 6-Aminopenicillanate = Substituted beta-amino acid
